# FBXO32
Type: protein
Organism: Homo sapiens
Identifier: Q969P5
Protein name: F-box only protein 32

Curated causal relations that act on it:
1. FOXO (protein family: FOXO6, FOXO3, FOXO4, FOXO1) increases the expression of FBXO32 by transcriptional regulation.
  Evidence (PMID 18612045; Mus musculus): These findings present new insights into the role of the GR and FOXO family of transcription factors in the transcriptional regulation of the MuRF1 gene, a direct target of the GR in skeletal muscle.
  Evidence (PMID 15109499; Mus musculus): Constitutively active Foxo3 acts on the atrogin-1 promoter to cause atrogin-1 transcription and dramatic atrophy of myotubes and muscle fibers
  Evidence (PMID 21798082; Homo sapiens, muscle): Foxo factors are required for the transcriptional regulation of the ubiquitin ligases atrogin-1, also called muscle atrophy f-box (mafbx) and muscle ring finger 1 (murf1), leading to the ubiquitylation of myosin and other muscle proteins, and their degradation via the proteasome.
  Evidence (PMID 15109499; Mus musculus, C2C12 cell): The activity of the PI3K/AKT pathway decreases, leading to activation of Foxo transcription factors and atrogin-1 induction. IGF-1 treatment or AKT overexpression inhibits Foxo and atrogin-1 expression.
2. FOXO1 (Forkhead box protein O1) increases the expression of FBXO32 by transcriptional regulation (indirect).
  Evidence (PMID 15109499; Mus musculus, C2C12 cell): The activity of the PI3K/AKT pathway decreases, leading to activation of Foxo transcription factors and atrogin-1 induction. IGF-1 treatment or AKT overexpression inhibits Foxo and atrogin-1 expression.
  Evidence (PMID 21798082; Homo sapiens): Foxo factors are required for the transcriptional regulation of the ubiquitin ligases atrogin-1, also called muscle atrophy f-box (mafbx) and muscle ring finger 1 (murf1), leading to the ubiquitylation of myosin and other muscle proteins, and their degradation via the proteasome.
3. FOXO3 (Forkhead box protein O3) increases the expression of FBXO32 by transcriptional regulation (indirect).
  Evidence (PMID 15109499; Homo sapiens): Moreover, constitutively active Foxo3 acts on the atrogin-1 promoter to cause atrogin-1 transcription and dramatic atrophy of myotubes and muscle fibers.
  Evidence (PMID 15109499; Mus musculus, C2C12 cell): Constitutively active Foxo3 acts on the atrogin-1 promoter to cause atrogin-1 transcription and dramatic atrophy of myotubes and muscle fibers
  Evidence (PMID 21798082; Homo sapiens, muscle): Foxo factors are required for the transcriptional regulation of the ubiquitin ligases atrogin-1, also called muscle atrophy f-box (mafbx) and muscle ring finger 1 (murf1), leading to the ubiquitylation of myosin and other muscle proteins, and their degradation via the proteasome.
4. FOXO4 (Forkhead box protein O4) increases the expression of FBXO32 by transcriptional regulation (indirect).
  Evidence (PMID 21798082; Homo sapiens, muscle): Foxo factors are required for the transcriptional regulation of the ubiquitin ligases atrogin-1, also called muscle atrophy f-box (mafbx) and muscle ring finger 1 (murf1), leading to the ubiquitylation of myosin and other muscle proteins, and their degradation via the proteasome.
5. FOXO6 (Forkhead box protein O6) increases the expression of FBXO32 by transcriptional regulation (indirect).
  Evidence (PMID 21798082; Homo sapiens, muscle): Foxo factors are required for the transcriptional regulation of the ubiquitin ligases atrogin-1, also called muscle atrophy f-box (mafbx) and muscle ring finger 1 (murf1), leading to the ubiquitylation of myosin and other muscle proteins, and their degradation via the proteasome.
6. STAT3 (Signal transducer and activator of transcription 3) increases the expression of FBXO32 by transcriptional regulation (indirect).
  Evidence (PMID 22669242; Mus musculus): Thus we infected C2C12 myofibers with a recombinant adenovirus expressing a mutant, constitutively activated STAT3 (cSTAT3) known to possess increased DNA binding/transcriptional activity. Consistent with wasting, atrogin-1 expression was also markedly increased (Fig. 3A). Thus STAT3 activation is by itself sufficient to induce muscle fiber wasting in cell culture.
7. YAP1 (Transcriptional coactivator YAP1) down-regulates FBXO32 (indirect).
  Evidence (PMID 23038772; Homo sapiens, myoblast, satellite cell, muscle, skeletal muscle): The downregulation of fbox32 expression by high yap activity in activated satellite cells may contribute to sustaining high levels of myod in activated satellite cells.
8. MYOG (Myogenin) down-regulates the activity of FBXO32 by binding.
  Evidence (PMID 19631210; Chlorocebus aethiops): Myogenin had a MAFbx-recognition motif and interacted with MAFbx. MAFbx activated polyubiquitination of myogenin. The results of this study suggest that MAFbx functions as an F-box protein for ubiquitination of myogenin.